Organism: Synechococcus sp. (strain JA-3-3Ab) (Cyanobacteria bacterium Yellowstone A-Prime)

Sub-pathway: acetyl-CoA from acetate
Step 1 of 2: Acetate kinase, gene ackA (CYA_2688), UniProt Q2JRF6, EC 2.7.2.1
  acetate + ATP = acetyl phosphate + ADP [RHEA:11352]
  Cofactors: Mg(2+), Mn(2+)
  Location: Cytoplasm
  Function: Catalyzes the formation of acetyl phosphate from acetate and ATP. Can also catalyze the reverse reaction.
  Evidence for the pathway: by sequence model

Pathway: acetyl-CoA biosynthesis (metabolic intermediate biosynthesis) in Synechococcus sp. (strain JA-3-3Ab) (Cyanobacteria bacterium Yellowstone A-Prime).
